Pathway figure: Schematic representation showing phagosomal rupture-mediated phagosomal escape of MAB-R in infected murine macrophage, leading to Type I INF production via the cGAS-STING-IRF3 axis
Paper: Phagosome Escape of Rough Mycobacterium abscessus Strains in Murine Macrophage via Phagosomal Rupture Can Lead to Type I Interferon Production and Their Cell-To-Cell Spread. Bo-Ram Kim, et al. Front Immunol. 2019;10:125. PMC6365470, F8
Candidate Homo sapiens genes, from OCR of the figure and alias matching: ACTA1, IFNGR1, ACTA2, ACTC1, ACTG1, IRF3, CGAS, ACTB, IFNB1, IFNAR1, ACTG2, IFNA1

Caption: Schematic representation showing phagosomal rupture-mediated phagosomal escape of MAB-R in infected murine macrophage, leading to Type I INF production via the cGAS-STING-IRF3 axis. Live M. abscessus (MAB-R and -S) move into macrophage cells by phagocytosis. However, different life styles within macrophages were found between MAB-R and MAB-S strains. MAB-S strains remain silent in the phagosome and cannot lead to phagosomal rupture mediated escape to cytosol. So, MAB-S strains also cannot activate Type 1 IFN production via the cGAS-STING-IRF3 pathway. However, MAB-R can replicate in the phagosome (1) and cause phagosomal rupture (2). MAB-R can escape to the cytosol (3), which produce Type I IFN (IFNβ) via the cGAS-STING-IRF3 pathway (4). Furthermore, MAB-R can move to adjacent cells by Type I IFN receptor-dependent cell-to-cell spreading. ESX-4 locus, which has been recently reported to be related to phagosomal rupture (), may contribute into replication in phagosome (1), phagosome rupture (2), and escape into cytosol of MAB-R (3). Finally, secreted IFN-β by MAB-R infections could also contribute into bacteria proliferation by interfering with IFN-γ signaling pathway ().
